LARP1: innate immunity interactions
Curated in InnateDB. Organism: Homo sapiens.

RNF2 (RING1B) physically associates with LARP1 (physical association). anti bait coimmunoprecipitation, epithelial cell, prostate gland, PMID 24457600